3alpha,7alpha,12alpha-Trihydroxy-5beta-cholestanate (cpd02878) in ModelSEED biochemistry

formula C27H45O5, charge -1, mass 449.0; SMILES C[C@H](CCC[C@@H](C)[C@H]1CC[C@H]2[C@@H]3[C@H](O)C[C@@H]4C[C@H](O)CC[C@]4(C)[C@H]3C[C@H](O)[C@]12C)C(=O)[O-]; InChIKey CNWPIIOQKZNXBB-WBYPBBSPSA-M

Synonyms: (25R)-3alpha,7alpha,12alpha-trihydroxy-5beta-cholestan-26-oate; (25R)-3alpha,7alpha,12alpha-trihydroxy5-beta-cholestan-26-oate; (3alpha,5beta,7alpha,12alpha,25R)-3,7,12-trihydroxycholestan-26-oate; 3alpha,7alpha,12alpha-Trihydroxy-5beta-cholestan-26-oate; 3alpha,7alpha,12alpha-Trihydroxy-5beta-cholestanoate; 3alpha,7alpha,12alpha-trihydroxy-5beta-cholestan-26-ate; 3alpha,7alpha,12alpha-trihydroxy-5beta-cholestanoate; 3alpha,7alpha,12alpha-trihydroxy5-beta-cholestan-26-oate

KEGG C04722; MetaCyc CPD-1836; ChEBI 58734; BiGG thcholstoic

Formed in:
- H2O + NAD + 3alpha,7alpha,12alpha-Trihydroxy-5beta-cholestan-26-al => NADH + 2 H+ + 3alpha,7alpha,12alpha-Trihydroxy-5beta-cholestanate (rxn02505, EC 1.2.1.40)
- NADPH + O2 + 3alpha,7alpha,12alpha-Trihydroxy-5beta-cholestan-26-al => H2O + NADP + 3alpha,7alpha,12alpha-Trihydroxy-5beta-cholestanate (rxn14149, EC 1.14.13.15)
- 3 O2 + 5 H+ + 3alpha,7alpha,12alpha-Trihydroxycoprostane + 6 Reduced-adrenal-ferredoxins <=> 4 H2O + 3alpha,7alpha,12alpha-Trihydroxy-5beta-cholestanate + 6 Oxidized-adrenal-ferredoxins (rxn43495)
- O2 + H+ + 3alpha,7alpha,12alpha-Trihydroxy-5beta-cholestan-26-al + 2 Reduced-adrenal-ferredoxins <=> H2O + 3alpha,7alpha,12alpha-Trihydroxy-5beta-cholestanate + 2 Oxidized-adrenal-ferredoxins (rxn45168)
- O2 + H+ + 3alpha,7alpha,12alpha-Trihydroxy-5beta-cholestan-26-al + 2 Reduced adrenodoxin <=> H2O + 3alpha,7alpha,12alpha-Trihydroxy-5beta-cholestanate + 2 Oxidized adrenodoxin (rxn50291)
- 3 O2 + 5 H+ + 3alpha,7alpha,12alpha-Trihydroxycoprostane + 6 Reduced adrenodoxin <=> 4 H2O + 3alpha,7alpha,12alpha-Trihydroxy-5beta-cholestanate + 6 Oxidized adrenodoxin (rxn50292)
Consumed in:
- ATP + CoA + 3alpha,7alpha,12alpha-Trihydroxy-5beta-cholestanate <=> PPi + AMP + 3alpha,7alpha,12alpha-Trihydroxy-5beta-cholestanoyl-CoA (rxn03145, EC 6.2.1.7)
- ATP + CoA + 3alpha,7alpha,12alpha-Trihydroxy-5beta-cholestanate <=> PPi + AMP + (25R)-3alpha,7alpha,12alpha-Trihydroxy-5beta-cholestan-26-oyl-CoA (rxn14296, EC 6.2.1.7)
- ATP + CoA + 3alpha,7alpha,12alpha-Trihydroxy-5beta-cholestanate <=> PPi + AMP + (25S)-3alpha,7alpha,12alpha-Trihydroxy-5beta-cholestan-26-oyl-CoA (rxn15477, EC 6.2.1.7)
- ATP + CoA + 3alpha,7alpha,12alpha-Trihydroxy-5beta-cholestanate <=> PPi + AMP + (25R)-3alpha,7alpha,12alpha-trihydroxy-5beta-cholestan-26-oyl-CoA (rxn49519)